A KEGG ortholog group

[Functional classification]
- KEGG Orthology (KO) > Brite Hierarchies > Protein families: genetic information processing > Transfer RNA biogenesis
- Enzymes > 6. Ligases > 6.5  Forming phosphoric-ester bonds > 6.5.1  Ligases that form phosphoric-ester bonds (only sub-subclass identified to date) > 6.5.1.3  RNA ligase (ATP)
- Transfer RNA biogenesis > Eukaryotic type > tRNA spricing factors > Other tRNA splicing factors

This ortholog is tRNA ligase.
KEGG ortholog K14679
Symbol: TRL1
EC: 6.5.1.3

[Genes in model organisms]
- Saccharomyces cerevisiae (budding yeast): TRL1
- Schizosaccharomyces pombe (fission yeast): trl1

[Cross-references]
- COG: COG5324
- GO: 0003972

[References]
- Wang LK et al. Structure-function analysis of the kinase-CPD domain of yeast tRNA ligase (Trl1) and requirements for complementation of tRNA splicing by a plant Trl1 homolog. Nucleic Acids Res 34:517-27 (2006) PMID:16428247
